MNXR96020: R group artificial flux

Reaction: 2 tetracosanoyl-CoA (MNXM1104012) [side 1] + CoA (MNXM727276) [side 2] = 3 R group 5 Coenzyme A (MNXM162709) [side 1]
Not balanced or not checked. Transport between compartments.

The same reaction in each source database:
- BiGG ARTFR51_cho (R group artificial flux): 1.5 R group 5 Coenzyme A [cytosol] = 0.5 Coenzyme A [mitochondrion] + Lignocericyl coenzyme A [cytosol]
